Organism: Salmonella paratyphi B (strain ATCC BAA-1250 / SPB7)

Sub-pathway: AMP from IMP
Step 1 of 2: Adenylosuccinate synthetase, gene purA (SPAB_05499), UniProt A9N4Z1, EC 6.3.4.4
  IMP + L-aspartate + GTP = N(6)-(1,2-dicarboxyethyl)-AMP + GDP + phosphate + 2 H(+) [RHEA:15753]
  Cofactors: Mg(2+)
  Location: Cytoplasm
  Evidence for the pathway: by sequence model

Pathway: AMP biosynthesis via de novo pathway (purine metabolism) in Salmonella paratyphi B (strain ATCC BAA-1250 / SPB7).
